A compound

## Properties
Formula: C10H10O3
Exact mass: 178.0630
Mol weight: 178.18

## Reactions
this compound + NADP+ <=> 1,3,8-Naphthalenertriol + NADPH + H+ (R03322, EC 1.1.1.252)

Name of this compound: Vermelone
KEGG compound C01624
Also called: 3,4-Dihydro-3,8-dihydroxy-1(2H)-naphthalenone

## Cross-references
CAS: 59796-04-2
PubChem: 4775
ChEBI: 9957
NIKKAJI: J435.272F
